Patisiran
KEGG drug group DG02955

[Members]
D11116  Patisiran (USAN/INN)
D10794  Patisiran sodium (JAN)  <JP/US>

[Comment]
ATC code: N07XX12
